Pathway figure: Signaling pathways downstream urokinase-type plasminogen activator (uPA) receptor (uPAR) and its co-receptors
Paper: The uPAR System as a Potential Therapeutic Target in the Diseased Eye. Maurizio Cammalleri, et al. Cells. 2019 Aug;8(8):925. PMC6721659, F3
Automatic matches of the figure's words to Homo sapiens gene names (unchecked): PLG, VTN, SRC, RAC1, STAT3, AR
Automatic matches of the figure's words to Mus musculus gene names (unchecked): Plg, Vtn, Src, ras, Rac1, Stat3, Apk, Ar

Caption: Schematic representation of signaling pathways downstream urokinase-type plasminogen activator (uPA) receptor (uPAR) and its co-receptors. uPAR is anchored to the plasma membrane and binds specifically to uPA. uPA can catalyze the process from plasminogen to plasmin. Plasmin cleaves and activates matrix metalloproteinases (MMPs). Both plasmin and MMPs degrade many extracellular matrix (ECM) components. Extracellularly, the binding of uPAR with vitronectin promotes cell adhesion and migration. Intracellularly, due to the lack of transmembrane and cytosolic domains, uPAR binds to lateral partners for signal transduction thus resulting in the activation of multiple signaling pathways that mediate a variety of cellular responses. In particular, uPAR binding to formyl peptide receptors (FPRs), a family of G protein-coupled receptors, activates the phosphatidylinositol 3-kinase (PI3K)/protein kinase B (AKT) pathway thus promoting the proliferative process. Additional, uPAR/integrin interaction promotes the activation of focal adhesion kinase (FAK), a cytoplasmic tyrosine kinase that plays a critical role in integrin-mediated signal transduction. Once activated, FAK turns on signaling pathways including the rat sarcoma (Ras)/mitogen activated protein kinase (MAPK), Ras-related C3 botulinum toxin substrate 1 (Rac1)/MAPK, PI3K/AKT and janus kinase 1 (JAK1) pathways, which are involved in directing cellular responses to a wide array of stimuli. In addition, FAK activation by uPAR/integrin recruits proto-oncogene tyrosine-protein kinase (Src) family tyrosine kinase to enhance the phosphorylation of VEGF receptor 2 (VEGFR2) in response to VEGF, which in turn activates both the PI3K/AKT and the JAK1 pathways. Signaling pathways downstream to uPAR interaction with its lateral partners concur to activate transcription factors including nuclear factor kappa-light-chain-enhancer of activated B cells (NF-kB), cAMP response element-binding protein (CREB), HIF-1 and signal transducer and activator of transcription 3 (STAT3) of which NF-κB, HIF-1 and STAT3 activate the transcription of pro-angiogenic and inflammatory genes, while CREB is involved in the transcription of inflammatory genes. In addition, both NF-κB and HIF-1 mediate the transcription of the uPA/uPAR genes.
